Semiquinone
KEGG compound C05309
Also called: Semiquinone radical; Semidione; Benzosemiquinone

## Reactions
* Oxygen + 4 Benzenediol <=> 4 Semiquinone + 2 H2O (R00083, EC 1.10.3.2)
* 2 Quinone + NADPH + H+ <=> 2 Semiquinone + NADP+ (R02364, EC 1.6.5.5)

## Pathways
* Chemical carcinogenesis - reactive oxygen species (map05208)

## Networks
* CYP-mediated ROS formation (cancer) (nt06251)

## Comment
* Generic compound in reaction hierarchy
* Including p-Benzosemiquinone, o-Benzosemiquinone and related compounds

## Cross-references
* PubChem: 7691
